De novo Fatty Acid Biosynthesis Contributes Significantly to Establishment of a Bioenergetically Favorable Environment for Vaccinia Virus Infection
De novo Fatty Acid Biosynthesis Contributes Significantly to Establishment of a Bioenergetically Favorable Environment for Vaccinia Virus Infection. Matthew D. Greseth, et al. PLoS Pathog. 2014 Mar;10(3):e1004021. PMC3961357, Figure 10

The de novo fatty acid biosynthetic pathway is utilized to generate ATP during vaccinia virus infection. ACC (acetyl-CoA carboxylase) converts acetyl-CoA to malonyl-CoA; FASN (fatty acid synthease) catalyzes successive condensation reactions of malonyl CoA with acetyl-CoA to generate the 16-carbon fatty acid, palmitate. Palmitate is then imported into the mitochondria by CPT1 (carnitine palmitoyl transferase) 1. Within the mitochondria, palmitate undergoes β-oxidation to generate acetyl-CoA which drives the TCA cycle (and subsequent oxidative phosphorylation) to generate ATP. Glutaminolysis enables glutamine to anaplerotically fill in the TCA cycle. Glutamine is converted to glutamate by Glnase (glutaminase) which is further converted to α-ketoglutarate by GDH (glutamate dehydrogenase). Inhibitors of this pathway are shown in red; impairment of each of the steps in this pathway significantly diminishes vaccinia virus production. ATP production supports DNA replication and protein synthesis (gray dashed lines), but is most important for the assembly of nascent virions (black dashed line).

Text mining of the figure suggests these Homo sapiens genes: ACACB, CHPT1, H6PD, ACACA, FASN
